Compound: Homoserine lactone
KEGG compound C02926
Also called: 2-Aminobutan-4-olide

## Properties
- Formula: C4H7NO2
- Exact mass: 101.0477
- Mol weight: 101.10

## Cross-references
- CAS: 1192-20-7
- PubChem: 5848
- ChEBI: 17289
- NIKKAJI: J38.532H
